RHEA:51956: (E)-2-methylpropanal oxime = (Z)-2-methylpropanal oxime

Left side:
- (E)-2-methylpropanal oxime: CHEBI:61143; formula C4H9NO, charge 0; SMILES CC(C)/C=N/O
Right side:
- (Z)-2-methylpropanal oxime: CHEBI:61144; formula C4H9NO, charge 0; SMILES CC(C)/C=N\O
Reaction SMILES (left to right): [H]/C(=N\O)C(C)C>>[H]/C(=N/O)C(C)C
Status: approved, chemically balanced.
Cross-references: MetaCyc RXN-5066; KEGG R10034
Comment: RHEA:51956 part of RHEA:51952

Literature: PMID:21045121
